# MAST-subfamily protein kinase
EC 2.7.11.37
Class: Transferases > Transferring phosphorus-containing groups > Protein-serine/threonine kinases
Also called: microtubule-associated serine/threonine-protein kinase; MAST1; MAST2; MAST3; MAST4; MAST205; SAST; IREH1; dop; kin-4

[Reaction]
(1) ATP + [protein]-L-serine = ADP + [protein]-O-phospho-L-serine
(2) ATP + [protein]-L-threonine = ADP + [protein]-O-phospho-L-threonine

[Substrates]
ATP; [protein]-L-serine; [protein]-L-threonine

[Products]
ADP; [protein]-O-phospho-L-serine; [protein]-O-phospho-L-threonine

[Comment]
Requires Mg2+. MAST (Microtubule Associated Serine/Threonine) kinases are eukaryotic-wide kinases with roles in microtubule function, PTEN regulation and a variety of neuronal functions. They are found in most eukaryotes, though lost from most fungi and ciliates. MAST kinases associate with their substrates via their PDZ domains. Substrates include the PTEN phosphatase (EC 3.1.3.67) in human and nematodes, and Dlic (Dynein light intermediate chain) in Drosophila. The latter is phosphorylated on Ser401.

[Orthologs]
MAST-subfamily protein kinase (MAST, IREH1, K08789): human MAST1, MAST3, MAST2, MAST4; Arabidopsis AT1G45160, AT1G48490, AT3G17850, IRE

[History]
EC 2.7.11.37 created 2024

[References]
Valiente M et al. Binding of PTEN to specific PDZ domains contributes to PTEN protein stability and phosphorylation by microtubule-associated serine/threonine kinases. J Biol Chem 280:28936-43 (2005) PMID:15951562
An SWA et al. KIN-4/MAST kinase promotes PTEN-mediated longevity of Caenorhabditis elegans via binding through a PDZ domain. Aging Cell 18:e12906 (2019) PMID:30773781
